multiple sclerosis
Homo sapiens, PhosphoSitePlus disease-associated sites

Proteins with increased modification (3):
- MLKL (mixed lineage kinase domain like pseudokinase): T357-p increased (MS brain samples); PMID 25801023
- RIPK1 (receptor interacting serine/threonine kinase 1): S14-p increased (MS brain samples); S166-p increased (MS brain samples); S15-p increased (MS brain samples); PMID 25801023
- RIPK3 (receptor interacting serine/threonine kinase 3): S227-p increased (MS brain samples); PMID 25801023
